N-(3-fluorophenyl)-1-((4-(((3S)-3-methyl-1-piperazinyl)methyl)phenyl)acetyl)-4-piperidinamine
Homo sapiens, Comparative Toxicogenomics Database, MeSH C541863

Interactions in context:
- N-(3-fluorophenyl)-1-((4-(((3S)-3-methyl-1-piperazinyl)methyl)phenyl)acetyl)-4-piperidinamine binds to and results in increased activity of MLNR protein (PMID 19374732)
